Pathway: LPS core biosynthesis
Organism: Photobacterium damsela subsp. piscicida (Pasteurella piscicida)

Class: Bacterial outer membrane biogenesis

Member: 3-deoxy-D-manno-octulosonic acid kinase, gene kdkA, UniProt P58551, EC 2.7.1.166
  an alpha-Kdo-(2->6)-lipid IVA + ATP = a 4-O-phospho-alpha-Kdo-(2->6)-lipid IVA + ADP + H(+) [RHEA:74271]
  Location: Cell inner membrane; Peripheral membrane protein; Cytoplasmic side
  Function: Catalyzes the ATP-dependent phosphorylation of the 3-deoxy-D-manno-octulosonic acid (Kdo) residue in Kdo-lipid IV(A) at the 4-OH position.
